COL9A1: pathway-derived functional interactions
Reactome functional interaction network. Organism: Homo sapiens.

- COL9A1 acts on [catalysis, same complex] FYN.
- COL9A1 is acted on by [catalysis, same complex, shared input] PTK2, PTK2B.
- COL9A1 is acted on by [catalysis] CRTAP, MMP13, MMP3, P3H1, PPIB.
- COL9A1 is functionally linked, without direction, to [same complex, shared input] ACTB, ACTBL2, ACTG1, ACTN1, ACTN2, ACTN4, CAV1, COL9A2, COL9A3, DMBT1, FLNA, FLNB, ITGA1, ITGA10, ITGA11, ITGA2, ITGA2B, ITGA3, ITGA4, ITGA5, ITGA6, ITGA7, ITGA8, ITGA9, ITGAD, ITGAE, ITGAL, ITGAM, ITGAV, ITGAX, ITGB1, ITGB2, ITGB4, ITGB5, ITGB6, ITGB7, ITGB8, ITGBL1, NCAM1, PDGFA, PDGFB, SERPINH1, VCL.
- COL9A1 is functionally linked, without direction, to [same complex] FN1, LAMA1, LAMA2, LAMA3, LAMA4, LAMA5, LAMB1, LAMB2, LAMB3, LAMB4, LAMC1, LAMC2, LAMC3, NTN4.
- COL9A1 is functionally linked, without direction, to [shared input] LIMS1, PARVA, PARVB.